Equation: hypotaurine + NADH + O2 + H(+) = taurine + NAD(+) + H2O
Left side:
- hypotaurine [hypotaurine zwitterion]: CHEBI:57853; formula C2H7NO2S, charge 0; SMILES [NH3+]CCS(=O)[O-]
- NADH [NADH(2−)]: CHEBI:57945; formula C21H27N7O14P2, charge -2; SMILES NC(=O)C1=CN([C@@H]2O[C@H](COP(=O)([O-])OP(=O)([O-])OC[C@H]3O[C@@H](n4cnc5c(N)ncnc54)[C@H](O)[C@@H]3O)[C@@H](O)[C@H]2O)C=CC1
- O2 [dioxygen]: CHEBI:15379; formula O2, charge 0; SMILES O=O
- H(+) [hydron]: CHEBI:15378; formula H, charge 1; SMILES [H+]
Right side:
- taurine [taurine zwitterion]: CHEBI:507393; formula C2H7NO3S, charge 0; SMILES [NH3+]CCS(=O)(=O)[O-]
- NAD(+) [NAD(1−)]: CHEBI:57540; formula C21H26N7O14P2, charge -1; SMILES NC(=O)c1ccc[n+]([C@@H]2O[C@H](COP(=O)([O-])OP(=O)([O-])OC[C@H]3O[C@@H](n4cnc5c(N)ncnc54)[C@H](O)[C@@H]3O)[C@@H](O)[C@H]2O)c1
- H2O [water]: CHEBI:15377; formula H2O, charge 0; SMILES O
Reaction SMILES (left to right): [NH3+]CCS(=O)[O-].NC(=O)C1=CN([C@@H]2O[C@H](COP(=O)([O-])OP(=O)([O-])OC[C@H]3O[C@@H](N4C=NC5=C4N=CN=C5N)[C@H](O)[C@@H]3O)[C@@H](O)[C@H]2O)C=CC1.O=O.[H+]>>[NH3+]CCS(=O)(=O)[O-].NC(=O)C1=CC=C[N+]([C@@H]2O[C@H](COP(=O)([O-])OP(=O)([O-])OC[C@H]3O[C@@H](N4C=NC5=C4N=CN=C5N)[C@H](O)[C@@H]3O)[C@@H](O)[C@H]2O)=C1.[H]O[H]
Status: approved, chemically balanced.

Enzymes curated in Swiss-Prot (6 proteins, 6 organisms):
- Homo sapiens (Human): FMO1 (Q01740; physiological direction left-to-right; experimental; PMID:32156684)
- Canis lupus familiaris (Dog) (Canis familiaris): FMO1 (Q95LA2; physiological direction left-to-right; by similarity)
- Mus musculus (Mouse): Fmo1 (P50285; physiological direction left-to-right; by similarity)
- Oryctolagus cuniculus (Rabbit): FMO1 (P17636; physiological direction left-to-right; by similarity)
- Rattus norvegicus (Rat): Fmo1 (P36365; physiological direction left-to-right; by similarity)
- Sus scrofa (Pig): FMO1 (P16549; physiological direction left-to-right; by similarity)

Literature: PMID:32156684

Enzyme classification: EC 1.14.13.8, flavin-containing monooxygenase
Rhea entry RHEA:74111.
